MONOMER0-4178 (cpd29386) in ModelSEED biochemistry

Formed in:
- ATP + G6318-MONOMER <=> ADP + MONOMER0-4178 (rxn28748)
Consumed in:
- G6319-MONOMER + MONOMER0-4178 <=> G6318-MONOMER + MONOMER0-4180 (rxn28749)